Regulon: dsdC regulon
Organism: Escherichia coli K-12 MG1655
Source: CoryneRegNet 7
Regulator gene: b2364, DNA-binding transcriptional dual regulator DsdC

Activated targets (2):
Operon starting at b2365
  - dsdX (b2365), D-serine transporter: experimental (RegulonDB)
  - dsdA (b2366), D-serine ammonia-lyase: experimental (RegulonDB)

Repressed targets (1):
- dsdC (b2364), DNA-binding transcriptional dual regulator DsdC: experimental (RegulonDB)
